Caption: Naphthalene alters metabolites related to lung remodeling, oxidative stress, and DNA damage. A, De novo synthesis of phosphatidylcholine (PC) via the Kennedy pathway and subsequent breakdown into lysophosphatidylcholine by phospholipase A2 (PLA2). Lysophosphatidylcholine can either be metabolized by autotaxin into lysophosphatidic acid or converted back into PC through lysophosphatidylcholine acyltransferase (LPCAT). B, ADP-ribose is a subunit of poly (ADP-ribose), which is formed by poly adenosine diphosphate ribose polymerase (PARP) in response to DNA strand breaks. Created with Biorender.com.
Paper: Metabolomics of Lung Microdissections Reveals Region- and Sex-Specific Metabolic Effects of Acute Naphthalene Exposure in Mice. Nathanial C Stevens, et al. Toxicol Sci. 2021 Dec;184(2):214-222. PMC8633889, F6
Pathway figure: Metabolomics of Lung Microdissections Reveals Region- and Sex-Specific Metabolic Effects of Acute Naphthalene Exposure in Mice
